Possible Homo sapiens genes, matched automatically to the figure's text: CYP3A4, UGT1A1, ACE, ABCG5, ABCG8, ABCG2, CYP2C8, ABCB11, ABCB1

Caption: A schematic representation of the pharmacokinetic modulator genes involved in absorption, distribution, metabolism, and clearance of lipid-lowering therapy (created with BioRender.com). Oral lipid-antagonists enter the circulatory system via the enteric SLC and ABC gene-transporters. While intravenous anti-lipids enter directly into the circulation and reach the liver, the agents administrated subcutaneously are slowly absorbed through the blood capillaries. The liver and kidneys are the major metabolic sites for lipid-lowering medicines. The main catalytic proteins involved in their metabolic pathway are CYP and UGT, which inactivate or activate drugs. Members of the ABC family then mediate their elimination through kidneys, biliary, or intestinal pathways. Some drugs accumulate for a long-time in the muscle or adipose tissue. Abbreviations: ABCG2/5/8, atp-binding cassette, subfamily g, member 2, 5, or 8; SLCO1B1, solute carrier organic anion transporter 1B1; CYP3A4, Cytochrome P450, family 3, subfamily A, member 4; UGT2B7, uridine 5′-diphosphate (UDP)-glucuronosyltransferase 2B7; UGT1A1/3, uridine 5′-diphosphate (UDP)-glucuronosyltransferase 1A1 or 3.
Paper: Pharmacogenomics Variability of Lipid-Lowering Therapies in Familial Hypercholesterolemia. Nagham N. Hindi, et al. J Pers Med. 2021 Sep;11(9):877. PMC8468752, F2
Pathway figure: Pharmacogenomics Variability of Lipid-Lowering Therapies in Familial Hypercholesterolemia
